Curated lipid reactions of one Homo sapiens enzyme (SwissLipids):

- H2O + 9,10-epoxyoctadecanoate => 9,10-dihydroxyoctadecanoate [RHEA:45353]
- 9,10-epoxy-(12Z)-octadecenoate + H2O => 9,10-dihydroxy-(12Z)-octadecenoate [RHEA:44033]
- 8,9-epoxy-(5Z,11Z,14Z)-eicosatrienoate + H2O => 8,9-dihydroxy-(5Z,11Z,14Z)-eicosatrienoate [RHEA:44049]
- 11,12-epoxy-(5Z,8Z,14Z)-eicosatrienoate + H2O => 11,12-dihydroxy-(5Z,8Z,14Z)-eicosatrienoate [RHEA:44045]
- H2O + 14,15-epoxy-(5Z,8Z,11Z)-eicosatrienoate => 14,15-dihydroxy-(5Z,8Z,11Z)-eicosatrienoate [RHEA:44041]

The entry described above is EPHX3 (Epoxide hydrolase 3, Q9H6B9), Homo sapiens.